A human disease entry

Pathogens
- Escherichia coli O157:H7
- Escherichia coli O26:H11
- Escherichia coli O111:H-
- Escherichia coli O103:H2
- Escherichia coli O104:H4
- Escherichia coli O145:H28

Networks
- Pathogenic Escherichia coli (nt06180)
- TNF signaling (nt06516)
- TLR signaling (nt06517)
- NLR signaling (nt06521)
- Apoptosis (nt06524)

Name of this disease: Enterohemorrhagic Escherichia coli (EHEC) infection
KEGG disease H00277
Category: Bacterial infectious disease

Enterohemorrhagic Escherichia coli (EHEC) infection is typically contracted through consumption of contaminated food or contact with contaminated water, animal feces or infected animals. EHEC is also referred to as verocytotoxin producing E. coli (VTEC) or Shiga toxin producing E. coli (STEC). The serotype O157:H7 is first associated with human disease after a multistate outbreak in the United States in 1982 involving contaminated hamburgers.

Disease pathway maps
- Pathogenic Escherichia coli infection (hsa05130)

Classification
- Human diseases in ICD-11 classification > 01 Certain infectious or parasitic diseases > Gastroenteritis or colitis of infectious origin > Bacterial intestinal infections > 1A03  Intestinal infections due to Escherichia coli
- Pathway-based classification of diseases > Signal transduction > nt06516  TNF signaling
- Pathway-based classification of diseases > Cellular process > nt06524  Apoptosis
- Pathway-based classification of diseases > Immune system > nt06517  TLR signaling
- Pathway-based classification of diseases > Immune system > nt06521  NLR signaling
- Genome-based classification of infectious diseases > Bacterial infections > Infections caused by enterobacteria
- Infectious diseases by law in Japan [br08406.html]
- Specified pathogens by law in Japan [br08416.html]

Cross-references
- ICD-11: 1A03.3
- MeSH: D004927

References
- Baker DR et al. Differences in virulence among Escherichia coli O157:H7 strains isolated from humans during disease outbreaks and from healthy cattle. Appl Environ Microbiol 73:7338-46 (2007) doi:10.1128/AEM.00755-07
- Ahmed SA et al. Genomic comparison of Escherichia coli O104:H4 isolates from 2009 and 2011 reveals plasmid, and prophage heterogeneity, including shiga toxin encoding phage stx2. PLoS One 7:e48228 (2012) doi:10.1371/journal.pone.0048228
